1-18:0-2-18:2-phosphatidylserine (cpd25186) in ModelSEED biochemistry

formula C42H77NO10P, charge -1, mass 787.0; SMILES CCCCC/C=C\C/C=C\CCCCCCCC(=O)O[C@H](COC(=O)CCCCCCCCCCCCCCCCC)COP(=O)([O-])OC[C@H]([NH3+])C(=O)[O-]; InChIKey AGTPCXBHIGMTEU-NREGDSCDSA-M

Synonyms: (2S,8R)-2-azaniumyl-8-{[(9Z,12Z)-octadeca-9,12-dienoyl]oxy}-5-oxido-5,11-dioxo-4,6,10-trioxa-5lambda(5)-phosphaoctacosan-1-oate; 1-octadecanoyl-2-(9Z,12Z)-octadecadienoyl-sn-glycero-3-phosphoserine(1-); 1-octadecanoyl-2-(9Z,12Z-octadecadienoyl)-sn-glycero-3-phosphoserine; 18:0-18:2-PS; phosphatidyl-L-serine (1-18:0-2-18:2)

MetaCyc CPD-8337; ChEBI 84466

Formed in:
- H2O [inside] + ATP [inside] + 1-18:0-2-18:2-phosphatidylserine [inside] => ADP [inside] + Phosphate [inside] + H+ [inside] + 1-18:0-2-18:2-phosphatidylserine [outside] (rxn18274, EC 3.6.3.1)
- L-Serine + 1-18:0-2-18:2-phosphatidylethanolamine <=> Aminoethanol + 1-18:0-2-18:2-phosphatidylserine (rxn23682, EC 2.7.8.29)
Consumed in:
- H+ + 1-18:0-2-18:2-phosphatidylserine => CO2 + 1-18:0-2-18:2-phosphatidylethanolamine (rxn36965, EC 4.1.1.65)
- H2O + 1-18:0-2-18:2-phosphatidylserine => H+ + Linoleate + 1-octadecanoyl-sn-glycero-3-phosphoserine (rxn51932)